alginate biosynthesis (PWY-6082)

Organism: Pseudomonas aeruginosa PAO1
Source: PAMDB

Proteins:
GDP-mannose 6-dehydrogenase AlgD (algD, PA3540); alginate o-acetyltransferase AlgI (algI, PA3548)

Metabolites:
Water; GDP; Hydrogen ion; NADH; NAD+; GDP-α-D-mannose; GDP-mannuronate; alginate